# Sibenadet hydrochloride (USAN)
KEGG drug D05832
Also called: Viozan (TN)

Properties:
* Formula: C22H28N2O5S2. HCl
* Exact mass: 500.1206
* Mol weight: 501.06

Efficacy:
* Bronchodilator, beta2-Adrenergic receptor agonist, Dopamine D2 receptor agonist

Targets:
* ADRB2
* DRD2

Pathways of the targets:
* cAMP signaling pathway (hsa04024)
* Neuroactive ligand-receptor interaction (hsa04080)
* Dopaminergic synapse (hsa04728)

Class:
* Cardiovascular agent
* DG01456  Adrenergic receptor agonist
* DG01455  beta-Adrenergic receptor agonist
* DG01452  beta2-Adrenergic receptor agonist
* Neuropsychiatric agent
* DG01472  Dopamine agonist
* DG01468  Dopamine D2-receptor agonist

Classification:
* Drug groups > Cardiovascular agent > DG01456  Adrenergic receptor agonist > DG01455  beta-Adrenergic receptor agonist > DG01452  beta2-Adrenergic receptor agonist
* Drug groups > Neuropsychiatric agent > DG01472  Dopamine agonist > DG01468  Dopamine D2-receptor agonist
* Target-based classification of drugs > G Protein-coupled receptors > Rhodopsin family > Adrenaline > ADRB2
* Target-based classification of drugs > G Protein-coupled receptors > Rhodopsin family > Dopamine > DRD2

Comment:
* Treatment of symptoms of chronic obstructive pulmonary disease

Cross-references:
* CAS: 154189-24-9
* PubChem: 47207493
* LigandBox: D05832
